Hydroxyzine H1-Antihistamine Action
Source: PathBank, through Pathway Commons. Organism: Homo sapiens.
Genes (8): GNAQ, GNB1, GNG2, HRH1, ITPR1, NFKB1, PLCB1, PRKCB
Small molecules (5): 1,2-diacyl-sn-glycerol; 1-phosphatidyl-1D-myo-inositol 4,5-bisphosphate; 1D-myo-inositol 1,4,5-trisphosphate; calcium(2+); histamine
The pairs below are inferred automatically from reactions and complexes. Any citations are for those, not for the pair itself.

Binary relations derived from the pathway's reactions:
- histamine affects HRH1 [PMID 2419744, 11238657, 12147327, 16354729, 18360087, 23333628].
- 1-phosphatidyl-1D-myo-inositol 4,5-bisphosphate is consumed under control of PLCB1 [PMID 11672421, 11752597, 15219998, 15343367, 17376402].
- 1-phosphatidyl-1D-myo-inositol 4,5-bisphosphate is used to produce 1D-myo-inositol 1,4,5-trisphosphate [PMID 7486687, 10579907, 11399424, 11672421, 11752597, 13678960 and 5 more]; 1,2-diacyl-sn-glycerol.
- PLCB1 controls production of 1D-myo-inositol 1,4,5-trisphosphate [PMID 1319997, 1328213, 1708307, 2558572, 3144974, 7683662 and 35 more]; 1,2-diacyl-sn-glycerol [PMID 1333955, 1374290, 1376928, 1599430, 1644792, 1705565 and 20 more].
- ITPR1 controls transport of the chemical calcium(2+) [PMID 1693919, 11413485, 12471263, 15545263, 16920709, 17429043 and 5 more].
- Found in complexes with one another: GNAQ, GNB1, GNG2, HRH1 [PMID 7972043, 9238069, 10518015, 15004227, 15782186, 16099817 and 3 more].
- GNAQ interacts with PLCB1 [PMID 11753430, 12193606, 16754659].
- NFKB1 interacts with PRKCB.